Possible Homo sapiens genes, matched automatically to the figure's text: EXO1, DBF4, PCNA, RAD18, SRS2, RAD51

Caption: Surviving problems during chromosome replication. Replication defects expose more ssDNA at forks and thus lead to an accumulation of RPA. (A) This recruits Mec1-Ddc2 to initiate the S-phase checkpoint pathway and also (B) leads to ubiquitylation of PCNA, which activates translesion DNA synthesis and also an error-free repair pathway.
Paper: Chromosome Duplication in Saccharomyces cerevisiae. Stephen P. Bell, et al. Genetics. 2016 Jul;203(3):1027-1067. PMC4937469, F11
Pathway figure: Surviving problems during chromosome replication
